3-(2-(N,N-diethyl-N-methylammonium)ethyl)-7-methoxy-4-methylcoumarin
Rattus norvegicus, Comparative Toxicogenomics Database, MeSH C437963

Interactions in context:
- acetonitrile inhibits the reaction [CYP2D2 protein results in increased metabolism of 3-(2-(N,N-diethyl-N-methylammonium)ethyl)-7-methoxy-4-methylcoumarin] (PMID 19858067)
- Clotrimazole inhibits the reaction [CYP2D2 protein results in increased metabolism of 3-(2-(N,N-diethyl-N-methylammonium)ethyl)-7-methoxy-4-methylcoumarin] (PMID 19858067)
- CYP2D2 protein results in increased metabolism of 3-(2-(N,N-diethyl-N-methylammonium)ethyl)-7-methoxy-4-methylcoumarin (PMID 19858067)
- Dimethyl Sulfoxide inhibits the reaction [CYP2D2 protein results in increased metabolism of 3-(2-(N,N-diethyl-N-methylammonium)ethyl)-7-methoxy-4-methylcoumarin] (PMID 19858067)
- Fluoxetine inhibits the reaction [CYP2D2 protein results in increased metabolism of 3-(2-(N,N-diethyl-N-methylammonium)ethyl)-7-methoxy-4-methylcoumarin] (PMID 19858067)
- Ketoconazole inhibits the reaction [CYP2D2 protein results in increased metabolism of 3-(2-(N,N-diethyl-N-methylammonium)ethyl)-7-methoxy-4-methylcoumarin] (PMID 19858067)
- Propranolol inhibits the reaction [CYP2D2 protein results in increased metabolism of 3-(2-(N,N-diethyl-N-methylammonium)ethyl)-7-methoxy-4-methylcoumarin] (PMID 19858067)
- Quinidine inhibits the reaction [CYP2D2 protein results in increased metabolism of 3-(2-(N,N-diethyl-N-methylammonium)ethyl)-7-methoxy-4-methylcoumarin] (PMID 19858067)
- Quinine inhibits the reaction [CYP2D2 protein results in increased metabolism of 3-(2-(N,N-diethyl-N-methylammonium)ethyl)-7-methoxy-4-methylcoumarin] (PMID 19858067)
